Automatic matches of the figure's words to Homo sapiens gene names (unchecked): TCF3, CDKN1A, TCEAL1, NSG1, H3P16, TWIST1, SETD2, VEGFA, VEGFB, VEGFC, VEGFD, PGF

Caption: Maintenance of stem cell osteogenic factor homeostasis and maintenance of chondrocyte phenotype through the HIF-1 pathway. HIF-1α increases TWIST expression, which in turn regulates osteogenic differentiation. Mechanical stimulation also promotes TWIST and inhibits E2A; TWIST and E2A interact to activate p21. p21 has different regulatory effects on osteogenic factors. Also, p21 positively regulates the expression of TWIST and negatively regulates the expression of E2A. Hypoxia and HIF-1α maintain the chondrogenic phenotype of cells by preventing cell osteogenic differentiation
Paper: How the mechanical microenvironment of stem cell growth affects their differentiation: a review. Xiaofang Zhang, et al. Stem Cell Res Ther. 2022;13:415. PMC9375355, F4
Pathway figure: How the mechanical microenvironment of stem cell growth affects their differentiation: a review
